Reaction class: C1x-C5x:*-O5x:C2y+C5x-C2y+C5x
KEGG reaction class RC02570 (atom-type changes at the reaction centre, the different atoms and the matched atoms)

Substrate-product pairs
  Dinoflagellate luciferin / Oxidized dinoflagellate luciferin

Reactions
  Dinoflagellate luciferin + Oxygen <=> Oxidized dinoflagellate luciferin + H2O + hn (R09571)
